Organism: Saccharolobus solfataricus (strain ATCC 35092 / DSM 1617 / JCM 11322 / P2) (Sulfolobus solfataricus)

Sub-pathway: L-homocysteine from S-adenosyl-L-homocysteine
Step 1 of 1: Adenosylhomocysteinase, gene ahcY (SSO0755), UniProt P50252, EC 3.13.2.1
  S-adenosyl-L-homocysteine + H2O = L-homocysteine + adenosine [RHEA:21708]
  Cofactors: NAD(+)
  Location: Cytoplasm
  Function: May play a key role in the regulation of the intracellular concentration of adenosylhomocysteine.
  Evidence for the pathway: by sequence model

Pathway: L-homocysteine biosynthesis (amino-acid biosynthesis) in Saccharolobus solfataricus (strain ATCC 35092 / DSM 1617 / JCM 11322 / P2) (Sulfolobus solfataricus).
